Relations of Homo sapiens SLC22A31 in Comparative Toxicogenomics Database, through Pathway Commons

SLC22A31 is affected by benzo[a]pyrene [PMID 26238291]; bisphenol A [PMID 29458080, 30903817, 36232920]; copper(II) sulfate [PMID 19549813]; folic acid [PMID 21867686]; triclosan [PMID 30510588]; urethane [PMID 28818685].